Protein: CREB3 (cAMP responsive element binding protein 3)
Species: Homo sapiens
Database: PhosphoSitePlus regulatory sites
Protein type: Membrane protein, integral; Transcription factor
UniProt: O43889

Modified sites with a known effect (1):
- S46 phosphorylation: LPLSEVPsDWEVDDL | function: protein degradation | note: reduced CREB3 stability | PMID 31941600
